multiple organisms: enzymatic reactions outside pathways, EC 3.2 (part 2 of 2)

Source: MetaCyc

Reactions (part 2 of 2):
- a α-limit dextrin with short branches + H2O => a debranched α-limit dextrin + D-glucopyranose (EC 3.2.1.33; 3.2.1.33-RXN)
   enzyme: amylo-alpha-1,6-glucosidase [Homo sapiens], encoded by AGL (P35573)
   enzyme: amylo-α-1,6-glucosidase [Saccharomyces cerevisiae], encoded by GDB1 (YPR184W)
- ginsenoside Rc + H2O => ginsenoside Rd + L-arabinofuranose (EC 3.2.1.195; RXN-14597)
   enzyme: ginsenoside Rc 20-O arabinosidase, gene not recorded (protein 20-O-multi-glycoside ginsenosidase); activated by Mg2+, Ca2+
- an agarose + H2O => agarotetraose (EC 3.2.1.158; 3.2.1.158-RXN)
   enzyme: α-agarase [Thalassomonas agarivorans], encoded by agaA33 (A1IGV8); cofactors: Ca2+; located in extracellular space
   enzyme: α-agarase [Alteromonas agarilytica], encoded by agaA (Q9LAP7); cofactors: Ca2+
- β-L-arabinofuranosyl-(1→2)-β-L-arabinofuranose + H2O => 2 β-L-arabinofuranose (EC 3.2.1.185; RXN-14089)
   enzyme: β-L-arabinofuranosidase [Bifidobacterium longum], encoded by hypBA1 (Q8G750)
- ginsenoside Rb3 + 2 H2O => ginsenoside F2 + D-glucopyranose + D-xylopyranose (EC 3.2.1.193; RXN-14590)
   enzyme: ginsenoside Rb3 3,20-O-glycosidase, gene not recorded (protein ginsenosidase type I)
- 4-deoxy-β-D-gluc-4-enuronosyl-(1,4)-N-acetyl-D-galactosamine + H2O => 4-deoxy-L-threo-hex-4-enopyranuronate + N-acetyl-D-galactosamine (EC 3.2.1.-; RXN-16510)
   enzyme: 4-deoxy-β-D-gluc-4-enuronosyl-(1,4)-N-acetyl-D-galactosamine hydrolase [Pedobacter heparinus], encoded by Phep_2830 (C6Y1N7)
- an N-acetyl-β-D-glucosaminyl-L-serine-[glycoprotein] + H2O => N-acetyl-D-glucosamine + a [protein]-L-serine (EC 3.2.1.169; RXN-11892)
   enzyme: [protein]-3-O-(N-acetyl-D-glucosaminyl)-L-serine O-N-acetyl-α-D-glucosaminase [Homo sapiens], encoded by MGEA5 (O60502)
- 2-O-(α-D-glucopyranosyl)-D-glycerate + H2O => (R)-glycerate + D-glucopyranose (EC 3.2.1.208; RXN-14901)
   enzyme: glucosylglycerate hydrolase [Selaginella moellendorffii], encoded by MgH (SELMODRAFT_437793)
- purpurea glycoside A + H2O => digitoxin + D-glucopyranose (EC 3.2.1.M23; RXN-20983)
   enzyme: cardenolide 16'-O-glucohydrolase I [Digitalis lanata], encoded by cghI (Q9ZPB6)
- a xylogalacturonan + 2 H2O => β-xylosyl-(1→3)-D-galacturonate + D-galactopyranuronate (EC 3.2.1.-; RXN-19791)
   enzyme: xylogalacturonate 1,4-α-galacturonidase [Aspergillus niger], encoded by pgxA (Q27UB2)
   enzyme: Exopolygalacturonase C [Aspergillus niger], encoded by pgxC (Q27UB0)
- hesperidin + H2O => hesperitin-7-O-β-D-glucoside + β-L-rhamnopyranose (EC 3.2.1.40; RXN-16249)
   enzyme: hesperidin α-L-rhamnosidase [Thermoclostridium stercorarium], encoded by ramA (Q9S3L0)
- DNA with adenine:7,8-dihydro-8-oxoguanine mismatch + H2O => a DNA containing an apurinic/apyrimidinic site + adenine (EC 3.2.2.31; RXN0-2661)
   enzyme: adenine glycosylase [Escherichia coli], encoded by mutY (b2961); located in periplasm (sensu Gram-negative Bacteria), cytosol
- a rhamnogalacturonan type I + H2O => α-L-rhamnose-[rhamnogalacturonan I oligosaccharide] + [rhamnogalacturonan I oligosaccharide]-β-D-galacturonate (EC 3.2.1.171; RXN-12172)
   enzyme: rhamnogalacturonan hydrolase [Aspergillus aculeatus], encoded by rhgA (Q00001)
- a xyloglucan + H2O => a xyloglucan oligosaccharide (EC 3.2.1.155; 3.2.1.155-RXN)
   enzyme: xyloglucan-specific exo-β-1,4-glucanase [Trichoderma reesei], encoded by cel74a (TRIREDRAFT_49081)
- adenine4324 in 28S rRNA + H2O => a 28S rRNA containing an apurinic site + adenine (EC 3.2.2.-; RXN-15660)
   enzyme: x, gene not recorded (protein ricin B chain + ricin A chain)
   enzyme: 28S rRNA adenine4328 nucleosidase [Shigella dysenteriae], encoded by stxB (Q7BQ98) + stxA (Q9FBI2)
   enzyme: enzyme [Ricinus communis], encoded by 8287993
- a glucuronoarabinoxylan + H2O => a glucuronoarabinoxylan oligosaccharide (EC 3.2.1.136; 3.2.1.136-RXN)
   enzyme: glucuronoarabinoxylan endo-1,4-β-xylanase [Bacillus subtilis], encoded by xynC (BSU18150); located in extracellular space
- a cellodextrin + H2O => 2 β-D-cellobiose (EC 3.2.1.176; RXN-12420)
   enzyme: Cellulose 1,4-beta-cellobiosidase (reducing end) CelS [Clostridium thermocellum], encoded by celS (Cthe_2089)
- ginsenoside Rb1 + 2 H2O => ginsenoside F2 + 2 D-glucopyranose (EC 3.2.1.193; RXN-14587)
   enzyme: ginsenoside Rb1 3,20-O-β-glucosidase, gene not recorded (protein ginsenosidase type I)
- an oligoglycosylglucosylceramide + H2O => an oligoglycosylglucose + a ceramide (EC 3.2.1.123; ENDOGLYCOSYLCERAMIDASE-RXN)
   enzyme: endoglycoceramidase [Hydra vulgaris], encoded by AB179748 (Q6L6S1); inhibited by taurodeoxycholate
- maltoheptaose + H2O => maltohexaose + D-glucopyranose (EC 3.2.1.20; RXN-14283)
   enzyme: maltoheptaose glucosidase [Escherichia coli], encoded by malZ (b0403); located in cytosol
- an A antigen + H2O => an H antigen + N-acetyl-α-D-galactosamine (EC 3.2.1.49; 3.2.1.49-RXN)
   enzyme: Alpha-N-acetylgalactosaminidase [Homo sapiens], encoded by NAGA (P17050)
- a β-D-galactoside + H2O => a non galactosylated galactose acceptor + D-galactopyranose (EC 3.2.1.23; 3.2.1.23-RXN)
   enzyme: β-galactosidase [Trichoderma reesei], encoded by bga1 (Q70SY0)
   enzyme: β-galactosidase [Aspergillus niger], encoded by lacA (P29853)
   enzyme: β-galactosidase, gene not recorded (protein β-galactosidase subunit)
   enzyme: beta-galactosidase [Sinorhizobium meliloti], encoded by LacZ
- a glucuronoxylan + H2O => 4-O-methyl-α-D-glucuronate + a (1→4)-β-D-xylan (EC 3.2.1.131; 3.2.1.131-RXN)
   enzyme: α-D-glucuronidase, gene not recorded (protein α-glucuronidase monomer)
   enzyme: xylan alpha-1,2-glucuronosidase [Thermotoga maritima], encoded by aguA
- an A antigen + H2O => N-acetyl-α-D-galactosaminyl-(1,3)-[α-L-fucosyl-(1,2)]-D-galactose + an alcohol (EC 3.2.1.102; 3.2.1.102-RXN)
   enzyme: A-antigen endo-1,4-β-galactosidase [Clostridium perfringens], encoded by eabC (Q6RUF5)
- a uracil in DNA (I) + H2O => a [DNA]-3'-alpha,beta-unsaturated aldehyde + a 5'-phospho-[DNA] + uracil + H+ (EC 3.2.2.-; RXN-21261)
   enzyme: Endonuclease III [Escherichia coli], encoded by nth (b1633); located in cytosol
- a 1,2-β-D-glucan + H2O => sophorose + a 1,2-β-D-glucan (EC 3.2.1.214; RXN-21051)
   enzyme: Exo beta-1,2-glucooligosaccharide sophorohydrolase (non-reducing end) [Parabacteroides distasonis], encoded by BDI_3064
- a homogalacturonan + H2O => a homogalacturonan + a homogalacturonan (EC 3.2.1.15; RXN-2103)
   enzyme: polygalacturonase [Solanum lycopersicum], encoded by PG2 (P05117)
   enzyme: polygalacturonase [Prunus persica], encoded by pg (P48979)
   enzyme: polygalacturonase [Persea americana], encoded by pAVOpg (Q02096)
   enzyme: poly(1,4-a-D-galacturonide) glycanohydrolase [Solanum lycopersicum], encoded by PG2 (P05117) + PG1 (Q40161)
   enzyme: endo-polygalacturonase [Malus x domestica], encoded by PG (P48978)
- an α(1,5)-L-arabinan with α(1,3) branching + H2O => an α(1,5)-L-arabinan + α-L-arabinofuranose (EC 3.2.1.55; RXN-19757)
   enzyme: arabinan (1→3)-α-L-arabinofuranosidase [Neurospora crassa], encoded by NcAraf1 (Q7S187)
   enzyme: 1,3-α-L-arabinofuranosidase [Bacillus subtilis], encoded by xsa (BSU28510); located in cytosol
   enzyme: 1,3-α-L-arabinofuranosidase [Trichoderma reesei], encoded by abf1 (Q92455); located in extracellular space
- a (1→4)-α-D-glucan + H2O => a (1→4)-α-D-glucan + D-glucopyranose (EC 3.2.1.20; MALTODEXGLUCOSID-RXN)
   enzyme: maltodextrin glucosidase [Escherichia coli], encoded by malZ (b0403); located in cytosol
- a large-branched glucan + H2O => 2 long-linear α-D-glucan (EC 3.2.1.41; RXN-1824)
   enzyme: α-1,6-glucanohydrolase [Zea mays], encoded by ZPU1 (O81638)
   enzyme: pullulanase [Pyrococcus furiosus], encoded by apu (Q3HUR3)
- a peptidoglycan + H2O => a peptidoglycan with N-acetylmuramoyl-pentapeptide at the reducing end + a peptidoglycan with N-acetyl-β-D-glucosamine at the non-reducing end (EC 3.2.1.17; 3.2.1.17-RXN)
   enzyme: lysozyme [Escherichia coli], encoded by rrrD (b0555)
- GDP-α-D-mannose + H2O => D-mannose + H+ + GDP (EC 3.2.1.42; GDPMANMANHYDRO-RXN)
   enzyme: GDP-mannose mannosyl hydrolase [Escherichia coli], encoded by gmm (b2051); cofactors: Mg2+; inhibited by GDP (competitive); located in cytosol
- isomaltose + H2O => α-D-glucopyranose + D-glucopyranose (EC 3.2.1.10; 3.2.1.10-RXN)
   enzyme: sucrase, gene not recorded (protein sucrase-isomaltase beta subunit + sucrase-isomaltase alpha subunit)
   enzyme: oligo-1,6-glucosidase [Homo sapiens], encoded by SI
- 2'-deoxyguanosine + H2O => guanine + 2-deoxy-D-ribose (EC 3.2.2.M2; RXN-20659)
   enzyme: 2'-deoxyguanosine nucleosidase, gene not recorded (protein purine 2'-deoxyribonucleosidase monomer)
- an oligosaccharide with β-L-arabinopyranose at the non-reducing end + H2O => β-L-arabinopyranose + an alcohol (EC 3.2.1.88; BETA-L-ARABINOSIDASE-RXN)
   enzyme: β-L-arabinopyranosidase, gene not recorded
- salicin 6-phosphate + H2O => β-D-glucose 6-phosphate + salicyl alcohol (EC 3.2.1.M25; RXN0-5297)
   enzyme: salicin 6-phosphate glucohydrolase [Escherichia coli], encoded by bglB (b3721); located in cytosol
- a (1→6)-β-D-galactan + H2O => a (1→6)-β-D-galactan + β-D-galactopyranosyl-(1→6)-D-galactopyranose (EC 3.2.1.213; RXN-21048)
   enzyme: Exo-beta-1,6-galactobiohydrolase [Bifidobacterium longum], encoded by BL1,6Gal (BLLJ_1841)
- a 7,8-dihydro-8-oxoguanine in DNA + H2O => 7,8-dihydro-8-oxoguanine + a 5'-phospho-[DNA] + a [DNA]-nucleotide-3'-phosphate + 4-oxo-2-pentenal + 2 H+ (EC 3.2.2.23; RXN-18435)
   enzyme: Formamidopyrimidine-DNA glycosylase [Escherichia coli], encoded by mutM (b3635); located in cytosol
- progoitrin + H2O => (E,3R)-2-(3-hydroxybutenyl)-thiohydroximate-O-sulfate + D-glucopyranose (EC 3.2.1.147; RXN-18218)
   enzyme: progoitrin glucohydrolase, gene not recorded (protein myrosinase); activated by L-ascorbate
- ginsenoside F2 + H2O => ginsenoside C-K + D-glucopyranose (EC 3.2.1.193; RXN-14605)
   enzyme: ginsenoside F2 3-O-glucosidase [Terrabacter ginsenosidimutans], encoded by bgpA (D2KAT1); inhibited by Hg2+
   enzyme: ginsenoside F2 3-O-β-glucosidase, gene not recorded (protein ginsenosidase type I)
- 4-deoxy-β-D-gluc-4-enuronosyl-(1,4)-N-acetyl--D-galactosamine 6-sulfate + H2O => 4-deoxy-L-threo-hex-4-enopyranuronate + N-acetyl-D-galactosamine 6-O-sulfate (EC 3.2.1.-; RXN-16511)
   enzyme: 4-deoxy-β-D-gluc-4-enuronosyl-(1,43)-N-acetyl--D-galactosamine 6-sulfate hydrolase [Pedobacter heparinus], encoded by Phep_2830 (C6Y1N7)
- α-D-Kdo-(2→4)-α-D-Kdo-(2→6)-lipid A (E. coli) + H2O => 3-deoxy-α-D-manno-2-octulosonate + Kdo-lipid A (EC 3.2.1.144; RXN-11916)
   enzyme: 3-deoxy-D-manno-octulosonate hydrolase [Francisella tularensis], encoded by kdhB (A0A0B6E396) + kdhA (A0A0B3VZB9)
- a (1→4)-α-D-glucan + H2O => a (1→4)-α-D-glucan + maltohexaose (EC 3.2.1.1; RXN0-5181)
   enzyme: α-amylase [Escherichia coli], encoded by malS (b3571); cofactors: Ca2+; located in periplasm (sensu Gram-negative Bacteria)
- a (1→4)-α-D-glucan + H2O => a (1→4)-α-D-glucan (EC 3.2.1.1; ALPHA-AMYL-RXN)
   enzyme: α-amylase [Escherichia coli], encoded by amyA (b1927); located in cytosol
- a galactomannan (Aspergillus) + 5 H2O => a galactofuranosemannan core (Aspergillus) + 5 D-galactofuranose (EC 3.2.1.M10; RXN-18817)
   enzyme: galactofuranosemannan β-D-galactofuranosidase [Streptomyces sp. JHA19], encoded by ORF1110 (A0A0K2SRV3); inhibited by Cu2+
- an L-arabinan + H2O => an α(1,5)-L-arabinan (EC 3.2.1.99; 3.2.1.99-RXN)
   enzyme: arabinan-endo 1,5-α-L-arabinanase [Bacillus subtilis], encoded by abnA (BSU28810); located in extracellular space
   enzyme: arabinan endo-1,5-α-L-arabinanase [Aspergillus niger], encoded by abnA (P42256); located in extracellular space
- β-D-galactopyranosyl-(1→6)-D-galactopyranose + H2O => 2 D-galactopyranose (EC 3.2.1.M17; RXN-19768)
   enzyme: β-D-galactopyranosyl-(1→6)-D-galactopyranose 1,6-β-galactosidase [Raphanus sativus], encoded by RsBGAL1 (Q6L619)
- α-L-rhamnose-[rhamnogalacturonan I oligosaccharide] + H2O => β-L-rhamnopyranose + α-D-galacturonate-[rhamnogalacturonan I oligosaccharide] (EC 3.2.1.174; RXN-12176)
   enzyme: rhamnogalacturonan rhamnohydrolase, gene not recorded
- a long-linear α-D-glucan + H2O => a linear malto-oligosaccharide (EC 3.2.1.-; RXN-1825)
   enzyme: 1,4-α-D-glucan glucanohydrolase, gene not recorded
   enzyme: enzyme [Hordeum vulgare], encoded by AMY1, AMY2
- hyaluronan + H2O => 2 hyaluronate (EC 3.2.1.35; 3.2.1.35-RXN)
   enzyme: hyaluronidase [Homo sapiens], encoded by HYAL3 (O43820)
   enzyme: hyaluronidase [Homo sapiens], encoded by HYAL2 (Q12891); located in lysosome
   enzyme: Hyaluronidase-1 [Homo sapiens], encoded by HYAL1 (Q12794); located in lysosome
   enzyme: Hyaluronidase PH-20 [Homo sapiens], encoded by SPAM1 (P38567)
- ginsenoside Rb2 + H2O => ginsenoside Rd + L-arabinopyranose (EC 3.2.1.195; RXN-14595)
   enzyme: ginsenoside Rb2 20-O arabinosidase, gene not recorded (protein 20-O-multi-glycoside ginsenosidase); activated by Mg2+, Ca2+
- a (1→4)-β-D-xylan + H2O => α-D-xylopyranose (EC 3.2.1.177; RXN0-5001)
   enzyme: xylan α-xylosidase [Escherichia coli], encoded by yicI (b3656); inhibited by 1-deoxyxylonojirimycin
- hesperidin + H2O => H+ + (2S)-hesperetin + rutinose (EC 3.2.1.168; RXN-11759)
   enzyme: hesperidin 6-O-α-L-rhamnosyl-β-D-glucosidase, gene not recorded
- α-D-galacturonosyl-(1→4)-α-D-galacturonate + H2O => 2 D-galactopyranuronate (EC 3.2.1.15; RXN-19792)
   enzyme: endo-polygalacturonase [Aspergillus niger], encoded by pgaD (Q9P4W2)
- p-nitrophenyl-α-L-rhamnopyranoside + H2O => 4-nitrophenol + β-L-rhamnopyranose + H+ (EC 3.2.1.40; RXN-16250)
   enzyme: pNP-α-L-rhamnoside α-L-rhamnosidase [Thermoclostridium stercorarium], encoded by ramA (Q9S3L0)
   enzyme: α-L-rhamnosidase [Streptomyces avermitilis], encoded by sav_828 (SAV_828)
- an α(1,5)-L-arabinan + H2O => α-L-arabinofuranose + an α(1,5)-L-arabinan (EC 3.2.1.55; 3.2.1.55-RXN)
   enzyme: L-arabinan (1,5)-α-L-arabinofuranosidase [Neurospora crassa], encoded by NcAraf1 (Q7S187)
   enzyme: endo-1,5-α-L-arabinofuranosidase [Aspergillus niger], encoded by abfA (P42254)
   enzyme: α-L-arabinofuranosidase [Clostridium thermocellum], encoded by Cthe_0015 (A3DBC8), Cthe_2139 (A3DHB4)
   enzyme: 1,5-α-L-arabinofuranosidase [Bacillus subtilis], encoded by abfA (BSU28720); located in cytosol
- oligosaccharide with β-D-xylopyranosyl-(1->4)-β-D-xylopyranosyl-(1->4)-β-D-xylopyranose at the reducing end + H2O => β-D-xylopyranose + oligosaccharide with β-D-xylopyranosyl-(1->4)-α-D-xylopyranose at the reducing end (EC 3.2.1.156; 3.2.1.156-RXN)
   enzyme: oligosaccharide reducing-end xylanase [Bacillus halodurans], encoded by BH2105
- a protopanaxadiol-type ginsenoside with two glucosyl residues at position 20 + H2O => a protopanaxadiol-type ginsenoside with a single glucosyl residue at position 20 + D-glucopyranose (EC 3.2.1.z; RXN-14622)
   enzyme: protopanaxadiol-type ginsenoside 20-glucosidase, gene not recorded (protein ginsenosidase type II monomer)
- ginsenoside Rb2 + 2 H2O => ginsenoside F2 + D-glucopyranose + L-arabinopyranose (EC 3.2.1.193; RXN-14588)
   enzyme: ginsenoside Rb2 3,20-O-glycosidase, gene not recorded (protein ginsenosidase type I)
- N-monoacetylchitobiose 6'-phosphate + H2O => N-acetyl-D-glucosamine 6-phosphate + D-glucosamine (EC 3.2.1.86; RXN0-7002)
   enzyme: monoacetylchitobiose-6-phosphate hydrolase [Escherichia coli], encoded by chbF (b1734); cofactors: Mn2+, NAD+; located in cytosol
- H2O + a purine ribonucleoside => D-ribofuranose + a purine base (EC 3.2.2.1; PURINE-NUCLEOSIDASE-RXN)
   enzyme: purine nucleosidase, gene not recorded (protein purine nucleosidase monomer); cofactors: Zn2+; inhibited by a pyrimidine nucleoside (competitive)
   enzyme: purine nucleosidase [Ochrobactrum anthropi], encoded by E15229
- scopolin + H2O => scopoletin + D-glucopyranose (EC 3.2.1.21; RXN-14179)
   enzyme: scopolin β-glucosidase, gene not recorded
   enzyme: beta-glucosidase [Arabidopsis thaliana], encoded by BGLU21, BGLU23, BGLU22; located in endoplasmic reticulum
- an α-D-mannoside + H2O => α-D-mannopyranose + a non glycosylated sugar acceptor (EC 3.2.1.24; 3.2.1.24-RXN)
   enzyme: alpha mannosidase [Saccharomyces cerevisiae], encoded by AMS1 (YGL156W); located in storage vacuole
- glucoraphanin + H2O => 2-[4-(methylsulfanyl)butyl]-sulfinylhydroximate-O-sulfate + D-glucopyranose (EC 3.2.1.147; RXN-18226)
   enzyme: 3-butenylnitrile-specifier protein, gene not recorded (protein nitrile-specifier protein NSP1)
   enzyme: thioglucosidase [Arabidopsis thaliana], encoded by NSP1
- chitosan + H2O => a chitosan fragment (EC 3.2.1.132; 3.2.1.132-RXN)
   enzyme: chitosanase [Bacillus circulans], encoded by csn (P33673)
   enzyme: chitosanase [Bacillus subtilis], encoded by csn (BSU26890)
- 3-O-β-D-galactopyranosyl-D-arabinose + H2O => β-D-galactopyranose + D-arabinose (EC 3.2.1.-; RXN0-7219)
   enzyme: galactoside-arabinose galactohydrolase [Escherichia coli], encoded by lacZ (b0344); cofactors: Mg2+; located in cytosol
- a purine base lesion in DNA + H2O => a [DNA]-nucleotide-3'-phosphate + a 5'-phospho-[DNA] + 4-oxo-2-pentenal + a modified nucleobase (EC 3.2.2.23; RXN-21266)
   enzyme: Formamidopyrimidine-DNA glycosylase [Escherichia coli], encoded by mutM (b3635); located in cytosol
- chitin + H2O => chitin + N-acetyl-D-glucosamine (EC 3.2.1.52; RXN-18082)
   enzyme: oxo-chitinase [Vibrio furnissii], encoded by exoI (P96155); inhibited by Hg2+; located in periplasm (sensu Gram-negative Bacteria)
- beta-(1->2)-glucotetraose + H2O => 2 sophorose (EC 3.2.1.214; RXN-21052)
   enzyme: Exo beta-1,2-glucooligosaccharide sophorohydrolase (non-reducing end) [Parabacteroides distasonis], encoded by BDI_3064
- α-D-Man-(1→2)-α-D-Man-(1→2)-α-D-Man-(1→3)-[α-D-Man-(1→2)-α-D-Man-(1→3)-[α-D-Man-(1→2)-α-D-Man-(1→6)]-α-D-Man-(1→6)]-β-D-Man-(1→4)-β-D-GlcNAc-(1→4)-α-D-glucosaminylamine + 8 H2O => β-1,4-D-mannopyranosyl-β-1,4-N-acetyl-D-glucosaminyl-β-1,4-N-acetyl-D-glucosaminylamine + 8 α-D-mannopyranose (EC 3.2.1.24; RXN-18913)
   enzyme: alpha mannosidase [Saccharomyces cerevisiae], encoded by AMS1 (YGL156W); located in storage vacuole
- an N3-methyladenine in DNA + H2O => a DNA containing an apurinic/apyrimidinic site + 3-methyladenine (EC 3.2.2.20; RXN0-5189)
   enzyme: 3 methyl-adenine DNA glycosylase [Escherichia coli], encoded by tag (b3549); located in cytosol
- maltopentaose + H2O => maltotetraose + D-glucopyranose (EC 3.2.1.20; RXN-14281)
   enzyme: maltopentaose glucosidase [Escherichia coli], encoded by malZ (b0403); located in cytosol
- a ring-opened 7-methylguanine in DNA + H2O => 2,6-diamino-4-hydroxy-5-(N-methyl)formamidopyrimidine + a 5'-phospho-[DNA] + a [DNA]-nucleotide-3'-phosphate + 4-oxo-2-pentenal + 2 H+ (EC 3.2.2.23; 3.2.2.23-RXN)
   enzyme: Formamidopyrimidine-DNA glycosylase [Escherichia coli], encoded by mutM (b3635); located in cytosol
- an α(1,5)-L-arabinan with α(1,2) and α(1,3) branching + H2O => an α(1,5)-L-arabinan with α(1,3) branching + α-L-arabinofuranose (EC 3.2.1.55; RXN-19758)
   enzyme: 1,2-α-L-arabinofuranosidase [Bacillus subtilis], encoded by xsa (BSU28510); located in cytosol
   enzyme: 1,2-α-L-arabinofuranosidase [Trichoderma reesei], encoded by abf1 (Q92455); located in extracellular space
- sinigrin + H2O => 2-propenyl-thiohydroximate-O-sulfate + D-glucopyranose + H+ (EC 3.2.1.147; RXN-11183)
   enzyme: sinigrin glucohydrolase, gene not recorded (protein myrosinase + myrosinase); activated by L-ascorbate; inhibited by sulfate (competitive)
   enzyme: sinigrin glucohydrolase, gene not recorded (protein myrosinase); activated by L-ascorbate
- a sialyloligosaccharide + H2O => an oligosaccharide + N-acetylneuraminate (EC 3.2.1.18; 3.2.1.18-RXN)
   enzyme: sialidase [Clostridium perfringens], encoded by nanH (P10481)
- an α-N-acetylneuraminate-(2→8)-α-N-acetylneuraminate-glycoside + H2O => an N-acetyl-α-D-neuraminate glycoside + N-acetylneuraminate (EC 3.2.1.129; 3.2.1.129-RXN)
   enzyme: endo-α-sialidase [Vectrevirus K1E], encoded by GP90 (P49714); inhibited by Ca2+
- 2'-deoxyadenosine + H2O => adenine + 2-deoxy-D-ribose (EC 3.2.2.M2; RXN-20660)
   enzyme: 2'-deoxyadenosine nucleosidase, gene not recorded (protein purine 2'-deoxyribonucleosidase monomer)
- beta-Gal-(1->6)-beta-Gal-(1->6)-Gal + H2O => D-galactopyranose + β-D-galactopyranosyl-(1→6)-D-galactopyranose (EC 3.2.1.164; RXN-21049)
   enzyme: Exo-beta-1,6-galactobiohydrolase [Bifidobacterium longum], encoded by BL1,6Gal (BLLJ_1841)
- a uracil in DNA + H2O => a DNA containing an apurinic/apyrimidinic site + uracil (EC 3.2.2.27; RXN0-2584)
   enzyme: uracil-DNA glycosylase [Escherichia coli], encoded by ung (b2580); located in cytosol
   enzyme: Endonuclease III [Escherichia coli], encoded by nth (b1633); located in cytosol
- a (1→6)-β-D-galactan + H2O => 2 (1→6)-β-D-galactan (EC 3.2.1.164; 3.2.1.164-RXN)
   enzyme: endo-β-1,6-galactanase [Hypocrea rufa], encoded by 6GAL (Q76FP5)
- epi-progoitrin + H2O => (E,3S)-2-(3-hydroxybutenyl)-thiohydroximate-O-sulfate + D-glucopyranose (EC 3.2.1.147; RXN-18219)
   enzyme: epi-progoitrin glucohydrolase, gene not recorded (protein myrosinase); activated by L-ascorbate
- a (1→3)-β-D-galactan + H2O => a (1→3)-β-D-galactan + D-galactopyranose (EC 3.2.1.145; 3.2.1.145-RXN)
   enzyme: galactan 1,3-β-galactosidase [Phanerochaete chrysosporium], encoded by Pc1,3Gal43A (Q50KB2)
   enzyme: galactan 1,3-β-galactosidase [Raphanus sativus], encoded by RsBGAL1 (Q6L619)
- D-cellobiose 6'-phosphate + H2O => D-glucopyranose 6-phosphate + D-glucopyranose (EC 3.2.1.86; 6-PHOSPHO-BETA-GLUCOSIDASE-RXN)
   enzyme: 6-phospho-β-D-glucosyl-(1-4)-D-glucose glucohydrolase [Escherichia coli], encoded by bglB (b3721); located in cytosol
   enzyme: 6-phospho-β-D-glucosyl-(1,4)-D-glucose glucohydrolase [Escherichia coli], encoded by ascB (b2716); located in cytosol
   enzyme: 6-phospho-β-D-glucosyl-(1,4)-D-glucose glucohydrolase [Escherichia coli], encoded by chbF (b1734); cofactors: Mn2+, NAD+; located in cytosol
- a glucuronoxylan + n H2O => n glucuronoxylan oligosaccharide (EC 3.2.1.136; RXN-12344)
   enzyme: glucuronoxylan endo-1,4-β-xylanase [Bacillus subtilis], encoded by xynC (BSU18150); located in extracellular space
